# XerCD site-specific tyrosine recombinase complex
Organism: Escherichia coli K-12
Complex Portal accession: CPX-5123
Assembly: Heterotetramer

Catalyzes the cutting and rejoining of two consecutive pairs of recombining strands of DNA molecules thus ensuring segregation of the circular bacterial chromosome during replication. Binds to specific 11 base pair consensus sequences that are separated by a 6-8 base pair central region (the dif region) at the borders of which the DNA strands are cleaved and exchanged. xerC binds to one repeat and XerD to the other, two dif sites bound by XerCD can then be synapsed by protein-protein interactions between the two dif-XerCD complexes. The synapse of (XerCD-dif)2 is not catalytically competent; the presence of the DNA translocase ftsK (P46889) is required for cleavage to occur. xerC exchanges the top pair of DNA strands and xerD exchanges the bottom strands. Xer recombination also contributes to the segregational stability of a variety of natural multicopy plasmids by resolving multimeric forms arising from homologous recombination

Properties: xerC and xerD reciprocally control each other's catalytic activity through donor-acceptor interactions between the extreme C-terminal end of each protein. Interactions between xerC and xerD molecules bound on the same duplex force the DNA to bend in a configuration where the top strand of the recombination site central region is exposed toward the outside of the duplex. The torsion energy stored in the bent DNA may act on the xerC-xerD donor-acceptor interaction and activate xerC catalysis by repositioning of the tyrosine nucleophile with respect to the DNA target phosphate. Completion of the strand exchange reaction generates a 2-fold symmetric Holliday junction intermediate in which the top strands are crossing. Coupled protein and DNA conformation changes convert the complex into a configuration in which the bottom strands are crossing which leads to synchronized inactivation of the xerC subunits and concomitant activation of the xerD subunits.

Gene Ontology: Holliday junction resolvase complex (GO:0048476); tyrosine-based site-specific recombinase activity (GO:0009037); resolution of recombination intermediates (GO:0071139); chromosome segregation (GO:0007059)

Components:
1. xerC (Tyrosine recombinase XerC, UniProt P0A8P6), 2 copies
2. xerD (Tyrosine recombinase XerD, UniProt P0A8P8), 2 copies

Evidence: biological system reconstruction evidence based on inference from background scientific knowledge used in manual assertion (ECO:0005547)
References: PMID 10635320, PMID 10361305, PMID 27708355